Organism: Psychrobacter arcticus (strain DSM 17307 / VKM B-2377 / 273-4)

Sub-pathway: L-isoleucine from 2-oxobutanoate
Step 2 of 4: Ketol-acid reductoisomerase (NADP(+)), gene ilvC (Psyc_0529), UniProt Q4FUB6, EC 1.1.1.86
  (2R)-2,3-dihydroxy-3-methylbutanoate + NADP(+) = (2S)-2-acetolactate + NADPH + H(+) [RHEA:22068]
  (2R,3R)-2,3-dihydroxy-3-methylpentanoate + NADP(+) = (S)-2-ethyl-2-hydroxy-3-oxobutanoate + NADPH + H(+) [RHEA:13493]
  Cofactors: Mg(2+)
  Function: Involved in the biosynthesis of branched-chain amino acids (BCAA). Catalyzes an alkyl-migration followed by a ketol-acid reduction of (S)-2-acetolactate (S2AL) to yield (R)-2,3-dihydroxy-isovalerate. In the isomerase reaction, S2AL is rearranged via a Mg-dependent methyl migration to produce 3-hydroxy-3-methyl-2-ketobutyrate (HMKB). In the reductase reaction, this 2-ketoacid undergoes a metal-dependent reduction by NADPH to yield (R)-2,3-dihydroxy-isovalerate.
  Evidence for the pathway: by sequence model
Step 3 of 4: Dihydroxy-acid dehydratase, gene ilvD (Psyc_1304), UniProt Q4FS54, EC 4.2.1.9
  (2R)-2,3-dihydroxy-3-methylbutanoate => 3-methyl-2-oxobutanoate + H2O [RHEA:24809]
  (2R,3R)-2,3-dihydroxy-3-methylpentanoate => (S)-3-methyl-2-oxopentanoate + H2O [RHEA:27694]
  Cofactors: [2Fe-2S] cluster, Mg(2+)
  Function: Functions in the biosynthesis of branched-chain amino acids. Catalyzes the dehydration of (2R,3R)-2,3-dihydroxy-3-methylpentanoate (2,3-dihydroxy-3-methylvalerate) into 2-oxo-3-methylpentanoate (2-oxo-3-methylvalerate) and of (2R)-2,3-dihydroxy-3-methylbutanoate (2,3-dihydroxyisovalerate) into 2-oxo-3-methylbutanoate (2-oxoisovalerate), the penultimate precursor to L-isoleucine and L-valine, respectively.
  Evidence for the pathway: by sequence model

Pathway: L-isoleucine biosynthesis (amino-acid biosynthesis) in Psychrobacter arcticus (strain DSM 17307 / VKM B-2377 / 273-4).
